Reaction: ATP + 1-phosphatidyl-1D-myo-inositol 5-phosphate(3-) = ADP + Phosphatidylinositol 4,5-bisphosphate
Not balanced or not checked.
Compounds:
- ATP (MNXM3; chebi:30616), C10H12N5O13P3, charge -4, SMILES NC1=NC=NC2=C1N=CN2[C@@H]1O[C@H](COP(=O)([O-])OP(=O)([O-])OP(=O)([O-])[O-])[C@@H](O)[C@H]1O
- 1-phosphatidyl-1D-myo-inositol 5-phosphate(3-) (MNXM726048; biggM:pail5p_cho)
- ADP (MNXM40333; chebi:456216), C10H12N5O10P2, charge -3, SMILES NC1=NC=NC2=C1N=CN2[C@@H]1O[C@H](COP(=O)([O-])OP(=O)([O-])[O-])[C@@H](O)[C@H]1O
- Phosphatidylinositol 4,5-bisphosphate (MNXM732423; biggM:pail45p_cho)

The same reaction in each source database:
- BiGG: ADP C10H12N5O10P2 + H+ + Phosphatidylinositol 4,5-bisphosphate = ATP C10H12N5O13P3 + 1-phosphatidyl-1D-myo-inositol 5-phosphate(3-)
- BiGG: H+ + ADP C10H12N5O10P2 + Phosphatidylinositol 4,5-bisphosphate = ATP C10H12N5O13P3 + 1-phosphatidyl-1D-myo-inositol 5-phosphate(3-)

Names: Phosphatidylinositol-5-phosphate 4-kinase; Phosphatidylinositol-5-phosphate 4-kinase, nuclear; RE2972; 1-phosphatidylinositol-5-phosphate 4-kinase
EC numbers: 2.7.1.149 (1-phosphatidylinositol-5-phosphate 4-kinase)
Source identifiers: BiGG PI5P4K_cho, BiGG PI5P4Kn_cho, BiGG RE2972G, BiGG RE2972M, BiGG RE2972R
MetaNetX MNXR146031
